Organism: Pseudomonas entomophila L48
Source: RegPrecise 3
Regulator type: Transcription factor
Regulation mode: activator
Size: 3 genes in 2 operons
Method: comparative genomics reconstruction; positions are relative to the first gene's start codon

Regulated operons:
- cadA. Site: ACCCTATAGTGGCTACAGGGT at -163 (score 6.5). Genes: cadA (PSEEN5232): Lead, cadmium, zinc and mercury transporting ATPase (EC 3.6.3.3).
- czcR-PF00512. Site: ACCCTGATACAGCTACAGGGT at -57 (score 5.1). Genes: czcR (PSEEN4285): DNA-binding heavy metal response regulator; PF00512 (PSEEN4286): Heavy metal sensor histidine kinase.

Regulon: CadR-PbrR regulon
Biological process: Lead resistance; Cadmium resistance
Effector: Lead ion, (Pb2+); Cadmium, ion (Cd2+)
Regulator family: MerR
Regulator locus tag: PSEEN5233
Regulog: CadR-PbrR - Pseudomonadaceae
